Text mining of the figure suggests these Homo sapiens genes: MRE11, RAD50, RAD51, XRCC4

Caption: The mechanism and outcome of two major DNA repair pathways, NHEJ and HDR, used by CRISPR-Cas9-induced DSBsCas9 ribonucleoprotein introduces a site-specific DSB, which is primarily repaired by either the error-prone NHEJ pathway or the high-fidelity HDR pathway. In the NHEJ pathway (left), the Ku70/Ku80 heterodimer recognizes and binds to DSB ends, recruiting 53BP1 to protect the ends from resection. DNA-PK stabilizes the complex and promotes synapsis of the DNA ends. XRCC4 recruits DNA ligase IV to ligate the DNA ends, often resulting in insertions or deletions. In the HDR pathway (right), the MRN complex comprising MRE11, RAD50, and NBS1 is recruited to DSBs and facilitates end resection, which is further promoted by CtIP. Single-stranded DNA is coated with RPA, followed by replacement with RAD51 to form a nucleoprotein filament. This filament invades the homologous donor template, forming a D-loop that serves as a platform for DNA synthesis and precise repair. Exo1 and the Dna2/BLM complex contribute to extended end resection, further promoting strand invasion and repair accuracy. For efficient strand invasion and integration, the donor DNA must share homology with the target sequence, and it is often resected at both ends to enable proper alignment and recombination with the host genome
Paper: Recent applications, future perspectives, and limitations of the CRISPR-Cas system. Sun-Ji Park, et al. Mol Ther Nucleic Acids. 2025 Sep 09;36(3). PMC12329533, F3
Pathway figure: Recent applications, future perspectives, and limitations of the CRISPR-Cas system
